Organism: Bos taurus
Type: enzyme
General function: Carbohydrate transport and metabolism

Associated metabolites:
NADH

Protein: Glyceraldehyde phosphate dehydrogenase (UniProt Q865L2, BMDBP01094)